rhto: Longevity regulating pathway - multiple species
Organism: Rhodotorula toruloides
5 reactions and 6 genes.

1. adenylate cyclase, EC 4.6.1.1
   ATP => 3',5'-cyclic AMP + diphosphate  (cytoplasm)
   Genes: RHTO_06310
   Note: Included by getModelFromHomology

2. catalase, EC 1.11.1.6
   2 hydrogen peroxide => 2 H2O + oxygen  (cytoplasm)
   Genes: RHTO_01370
   Note: Included by getModelFromHomology

3. catalase, EC 1.11.1.6
   2 hydrogen peroxide => 2 H2O + oxygen  (peroxisome)
   Genes: RHTO_01370 or RHTO_02929
   Note: Included by getModelFromHomology

4. NAD nucleosidase nuclear, EC 3.5.1.-
   H2O + NAD => ADP-ribose + H+ + nicotinamide  (nucleus)
   Genes: RHTO_00803 or RHTO_05957
   Note: Included by getModelFromHomology

5. nicotinamidase, EC 3.5.1.19
   H2O + nicotinamide => ammonium + nicotinate  (cytoplasm)
   Genes: RHTO_01315
   Note: Included by getModelFromHomology

Genes: RHTO_06310, RHTO_01370, RHTO_02929, RHTO_00803, RHTO_05957, RHTO_01315